# 5,6,7,8-tetrahydromethanopterin hydro-lyase
KEGG ortholog K10713
Symbol: fae
EC: 4.2.1.147

## Reactions catalysed
5,6,7,8-Tetrahydromethanopterin + Formaldehyde <=> 5,10-Methylenetetrahydromethanopterin + H2O (R08058)

## Pathways
Methane metabolism (map00680)
Metabolic pathways (map01100)
Microbial metabolism in diverse environments (map01120)
Carbon metabolism (map01200)

## Functional classification
Enzymes > 4. Lyases > 4.2  Carbon-oxygen lyases > 4.2.1  Hydro-lyases > 4.2.1.147  5,6,7,8-tetrahydromethanopterin hydro-lyase

## Cross-references
COG: COG1795

## References
Vorholt JA et al. Novel formaldehyde-activating enzyme in Methylobacterium extorquens AM1 required for growth on methanol. J Bacteriol 182:6645-50 (2000) doi:10.1128/JB.182.23.6645-6650.2000
Goenrich M et al. Formaldehyde activating enzyme (Fae) and hexulose-6-phosphate synthase (Hps) in Methanosarcina barkeri: a possible function in ribose-5-phosphate biosynthesis. Arch Microbiol 184:41-8 (2005) doi:10.1007/s00203-005-0008-1
